Reaction: UDP + 6-(N-acetyl-alpha-D-glucosaminyl)-1-phosphatidyl-1D-myo-inositol + H(+) = UDP-N-acetyl-alpha-D-glucosamine + 1-Phosphatidyl-D-myo-inositol
Mass and charge balanced.

The same reaction in each source database:
- KEGG: UDP-N-acetyl-alpha-D-glucosamine + 1-Phosphatidyl-D-myo-inositol <=> UDP + N-Acetyl-D-glucosaminylphosphatidylinositol

Names: UDP-N-acetyl-D-glucosamine:phosphatidylinositol N-acetyl-D-glucosaminyltransferase; phosphatidylinositol N-acetylglucosaminyltransferase
EC numbers: 2.4.1.198 (phosphatidylinositol N-acetylglucosaminyltransferase)
Source identifiers: KEGG R02654
MetaNetX MNXR147741
